Causal activity model. Organism: Xenopus laevis.

1. activity of camsap3.L [PMID 32482850]
   occurs in: ciliary basal body (part of 9+2 motile cilium (part of epidermis)) [PMID 32482850]
   part of: positive regulation of cilium beat frequency involved in ciliary motility [PMID 32482850]

2. activity of camsap3.L [PMID 32482850]
   is causally upstream of or within, positive effect (+) step 3 (ciliary basal body organization) [PMID 32482850]

3. ciliary basal body organization
   occurs in: 9+2 motile cilium (part of multiciliated cell (part of epidermis)) [PMID 32482850]
   part of: cilium movement [PMID 32482850]
Other statements:
- camsap3.L (located in ciliary basal body (part of multiciliated epidermal cell)) [PMID 32482850]

Gene products: camsap3.L

Model: XB-ART-57047: CAMSAP3 facilitates basal body polarity and the formation of the central pair of microtubules in motile cilia. PMID:32482850 .